Curated chemical-gene interactions, Comparative Toxicogenomics Database
Organism: Mus musculus

Effects on cell and tissue processes:
- [Glucose affects peptide metabolic process] which results in increased abundance of the compound, in Islets of Langerhans (PMID 40638403)

Compound: ophthalmic acid (MeSH C016632)
